Pathway figure: The Fission Yeast GATA Factor, Gaf1, Modulates Sexual Development via Direct Down-Regulation of ste11+ Expression in Response to Nitrogen Starvation
Paper: The Fission Yeast GATA Factor, Gaf1, Modulates Sexual Development via Direct Down-Regulation of ste11+ Expression in Response to Nitrogen Starvation. Lila Kim, et al. PLoS One. 2012;7(8):e42409. PMC3416868, F7

Caption: Nitrogen starvation causes induction of gaf1+ expression, and Gaf1, in turn, represses the expression of ste11+ via direct interaction with its promoter. It has been previously known that nitrogen starvation leads to the activation of Rst2 via the cAMP-dependent PKA pathway , as well as Atf1-Pcr1 via the Sty1 MAPK pathway , , , –, –, consequently resulting in induction of ste11+ expression. In addition, phosphodiesterase is most likely stimulated by PKA activity to create a feedback mechanism . The pathway addressed in this study is shown in thick lines, and other paths previously determined are shown in thin lines. Activation and inhibition are indicated by arrows and crossing bars, respectively. Dotted lines indicate pathways remained to be fully determined.
